cellobiose:quinone 1-oxidoreductase
KEGG reaction R02365

## Equation
Cellobiose + Quinone <=> Cellobiono-1,5-lactone + Hydroquinone

## Compounds
  Cellobiose (C00185, C12H22O11)
  Cellobiono-1,5-lactone (C01093, C12H20O11)
  Quinone (C15602)
  Hydroquinone (C15603)

## Substrate-product pairs
  Cellobiose / Cellobiono-1,5-lactone (RC00066)

## Enzymes
  1.1.3.26 Transferred to (EC 1.1.99.18)

## Comment
  general reaction
  Ref:1. Acta Chem Scand 1974; B28: 209-214
  Same as: R06247
